OptFlux repository model iVS941: Photorespiration/Glyoxylate Degredation
Organism: Methanosarcina acetivorans C2A
1 reaction.
The model file names no subsystems; reactions are grouped by the subsystem or pathway that their identifiers have in BiGG, VMH, KEGG or MetaCyc, so a group may be only a fragment of its pathway.

reaction | equation | compartment | EC | gene rule | PMID
OXADC: oxalate decarboxylase | H + Oxalate => CO2 + Formate | cytosol | 4.1.1.2 | - | -